Organism: Homo sapiens
Modification: phosphorylation

Substrates and sites (the sources may list a subunit or partner of the modifying enzyme):
1. ADRB2: Ser355 [PhosphoSite, phosphoELM]; Ser356 [PhosphoSite, phosphoELM]
2. BDKRB2: Ser366 [KEA; PMID 11517230]; Ser373 [KEA; PMID 11517230]; Ser375 [KEA; PMID 11517230]
3. CCR5: Ser336 [HPRD, PhosphoSite, phosphoELM]; Ser337 [HPRD, PhosphoSite, phosphoELM]; Ser342 [HPRD, PhosphoSite, phosphoELM]; Ser349 [HPRD, PhosphoSite, phosphoELM]
4. CHRM2: Ser232 [PhosphoSite, phosphoELM]; Ser234 [PhosphoSite, phosphoELM]; Ser250 [PhosphoSite, phosphoELM]; Ser251 [PhosphoSite, phosphoELM]; Thr271 [PhosphoSite, phosphoELM]; Ser282 [PhosphoSite, phosphoELM]; Ser283 [PhosphoSite, phosphoELM]; Ser286 [PhosphoSite, phosphoELM]; Thr287 [PhosphoSite, phosphoELM]; Ser288 [PhosphoSite, phosphoELM]; Ser290 [PhosphoSite, phosphoELM]; Ser294 [PhosphoSite, phosphoELM]; Thr302 [PhosphoSite, phosphoELM]; Thr307 [PhosphoSite, phosphoELM]; Ser309 [PhosphoSite, phosphoELM]; Thr310 [PhosphoSite, phosphoELM]; Ser311 [PhosphoSite, phosphoELM]
5. CNR2: Ser352 [KEA; PMID 10400664]
6. FFAR4: Thr363 [PhosphoSite]; Ser366 [PhosphoSite]; Ser373 [PhosphoSite]
7. [this protein]: Ser5 [KEA; PMID 18339619]; Thr8 [KEA; PMID 18339619]; Ser21 [HPRD, KEA, PhosphoSite, SIGNOR, phosphoELM; PMID 1527025, 15946941]; Ser491 [HPRD, KEA, SIGNOR; PMID 1527025]; Thr492 [HPRD, KEA, SIGNOR; PMID 1527025]
8. MC4R: Thr312 [HPRD, PhosphoSite, phosphoELM]; Ser329 [HPRD, PhosphoSite, phosphoELM]; Ser330 [HPRD, PhosphoSite, phosphoELM]
9. OPRK1: Ser358 [PhosphoSite]
10. RHO: Ser334 [HPRD, KEA, NCI-PID, Reactome, SIGNOR, phosphoELM; PMID 11498053, 11910029, 8617805, 9099669, 3014340]; Ser338 [HPRD, KEA, Reactome, SIGNOR, phosphoELM; PMID 11498053, 11910029, 8617805]; Thr340 [KEA, NCI-PID; PMID 9169442, 3014340]; Ser343 [HPRD, KEA, NCI-PID, Reactome, SIGNOR, phosphoELM; PMID 11498053, 11910029, 8617805, 9169442, 3014340]

Enzyme: GRK1
Protein name: Rhodopsin kinase GRK1